Ortholog: Rho guanine nucleotide exchange factor 4/29
KEGG ortholog K05769
Symbol: ARHGEF4_29, ASEF1_2

## Pathways
  Regulation of actin cytoskeleton (map04810)

## Functional classification
  KEGG Orthology (KO) > Brite Hierarchies > Protein families: genetic information processing > Membrane trafficking
  Membrane trafficking > Others > Rho GTPase associated proteins > Rho guanine nucleotide exchange factors (GEFs)

## Genes in model organisms
  Homo sapiens (human): SPATA13, ARHGEF4
  Mus musculus (house mouse): Spata13, Arhgef4
  Drosophila melanogaster (fruit fly): RhoGEF3
  Rattus norvegicus (rat): Arhgef4, Spata13
  Danio rerio (zebrafish): spata13

## Cross-references
  GO: 0005085

## References
  Kawasaki Y et al. The adenomatous polyposis coli-associated exchange factors Asef and Asef2 are required for adenoma formation in Apc(Min/+)mice. EMBO Rep 10:1355-62 (2009) doi:10.1038/embor.2009.233
